Pathway: L-methionine biosynthesis via salvage pathway
Organism: Syntrophomonas wolfei subsp. wolfei (strain DSM 2245B / Goettingen)

Class: Amino-acid biosynthesis

Sub-pathway: L-methionine from S-methyl-5-thio-alpha-D-ribose 1-phosphate
Step 1 of 6: Methylthioribose-1-phosphate isomerase, gene mtnA (Swol_0779), UniProt Q0AYV4, EC 5.3.1.23
  5-(methylsulfanyl)-alpha-D-ribose 1-phosphate = 5-(methylsulfanyl)-D-ribulose 1-phosphate [RHEA:19989]
  Function: Catalyzes the interconversion of methylthioribose-1-phosphate (MTR-1-P) into methylthioribulose-1-phosphate (MTRu-1-P).
  Evidence for the pathway: by sequence model
